capsazepine
Sus scrofa, Comparative Toxicogenomics Database, MeSH C071423

Interactions in context:
- capsazepine inhibits the reaction [Sodium affects the reaction [TRPV1 protein results in increased abundance of Calcium]] (PMID 18230619)
